KRTAP2-3 (Homo sapiens): relations recorded in Comparative Toxicogenomics Database

KRTAP2-3 is affected by 17beta-estradiol [PMID 36828454]; 2-palmitoylglycerol [PMID 37199045]; Silver [PMID 26014281]; all-trans-retinoic acid [PMID 33167477]; benzo[a]pyrene [PMID 27901495]; bisphenol A [PMID 36828454]; cadmium atom [PMID 35301059, 36602393]; cannabidiol [PMID 33244087]; cyclosporin A [PMID 27989131]; formaldehyde [PMID 28937961]; methylisothiazolinone [PMID 31629900]; mono(2-ethylhexyl) phthalate [PMID 36695872]; rotenone [PMID 29955902]; silicon dioxide [PMID 25895662]; sodium arsenite [PMID 34032870]; trichostatin A [PMID 26705709]; valproic acid [PMID 25979313, 28001369, 29154799]; zearalenone [PMID 36828454].